Reaction: dTDP-L-mycarose:demethyllactenocin 4'-O-alpha-mycarosyltransferase
KEGG reaction R06452

Equation:
Demethyllactenocin + dTDP-L-mycarose <=> Demethylmacrocin + dTDP

Compounds:
* dTDP (C00363, C10H16N2O11P2)
* Demethylmacrocin (C02400, C44H73NO17)
* dTDP-L-mycarose (C11916, C17H28N2O14P2)
* Demethyllactenocin (C12003, C37H61NO14)

Substrate-product pairs:
* dTDP / dTDP-L-mycarose (RC00005)
* Demethylmacrocin / Demethyllactenocin (RC00049)

Pathways:
* Biosynthesis of 12-, 14- and 16-membered macrolides (map00522)
* Metabolic pathways (map01100)
* Biosynthesis of secondary metabolites (map01110)

Modules:
* Tylosin biosynthesis, methylmalonyl-CoA + malonyl-CoA => tylactone => tylosin (M00773)

Enzymes:
* demethyllactenocin mycarosyltransferase (EC 2.4.1.318)

Orthologs:
* demethyllactenocin mycarosyltransferase (tylCV, K15994)

Cross-references:
* RHEA: 14652
